Degradation of aromatic compounds (SABIO-RK pathway)

1. NAD+ + S-(-)-1-Phenylethanol <-> NADH + H+ + Acetophenone
   alcohol dehydrogenase (EC 1.1.1.1): Drosophila lebanonensis
2. NAD+ + 1,6-Dihydroxy-cis-2,4-cyclohexadiene-1-carboxylic acid <-> NADH + H+ + CO2 + Catechol
3. H2O + 2-Hydroxyhexa-2,4-dienoate <-> 4-Hydroxy-2-oxohexanoate
   2-oxopent-4-enoate hydratase (EC 4.2.1.80): Burkholderia xenovorans LB400 mhpD (Q13VU0)
   cofactors: Mg2+
4. O2 + 4-Methoxybenzoate + Reduced acceptor <-> H2O + Formaldehyde + 4-Hydroxybenzoate + Acceptor
5. H+ + NADPH + O2 + Toluene <-> H2O + NADP+ + o-Cresol
6. Fumarate + Toluene <-> Benzylsuccinate
7. Toluene <-> 4-Cresol
8. H+ + NADPH + O2 + Toluene <-> H2O + NADP+ + 3-Cresol
9. NADP+ + 3-Hydroxybenzyl alcohol <-> H+ + NADPH + 3-Hydroxybenzaldehyde
   With NAD(+) or NADP(+) as acceptor (EC 1.1.1): Arabidopsis thaliana AKR4C9 (Q0PGJ6)
10. O2 + 3,4-Dihydroxy-9,10-secoandrosta-1,3,5(10)-triene-9,17-dione <-> 3-Hydroxy-5,9,17-trioxo-4,5:9,10-disecoandrosta-1(10),2-dien-4-oate
   3,4-dihydroxy-9,10-secoandrosta-1,3,5(10)-triene-9,17-dione 4,5-dioxygenase (EC 1.13.11.25): Mycobacterium tuberculosis
11. trans-O-Hydroxybenzylidenepyruvate <-> 2-Hydroxychromene-2-carboxylate
12. Acetate + 2-Hydroxy-2,4-pentadienoate <-> H2O + 2-Hydroxy-6-keto-2,4-heptadienoate
13. NAD+ + cis-2,3-Dihydro-2,3-dihydroxybiphenyl <-> NADH + H+ + Biphenyl-2,3-diol
14. NAD+ + 4-Sulfobenzyl alcohol <-> NADH + H+ + 4-Sulfobenzaldehyde
15. NAD+ + 1,6-Dihydroxy-5-methylcyclohexa-2,4-dienecarboxylate <-> NADH + H+ + CO2 + 2,3-Dihydroxytoluene
16. NAD+ + 2-Methylbenzyl alcohol <-> NADH + H+ + 2-Methylbenzaldehyde
17. NAD+ + Styrene cis-glycol <-> NADH + H+ + 3-Vinylcatechol
18. NAD+ + 3,6-Dichloro-cis-1,2-dihydroxycyclohexa-3,5-diene <-> NADH + H+ + 3,6-Dichlorocatechol
19. O2 + 1,1-Dichloro-2,2-bis(4-chlorophenyl)ethylene <-> 1,1-Dichloro-2-(dihydroxy-4'-chlorophenyl)-2-(4'-chlorophenyl)ethylene
20. H2O + Acceptor + Ethylbenzene <-> Reduced acceptor + (S)-1-Phenylethanol
21. Phenylpropanoate <-> 3-(3-Hydroxy-phenyl)-propanoic acid
22. trans-Cinnamate <-> trans-3-Hydroxycinnamate
23. H+ + NADPH + O2 + trans-Cinnamate <-> H2O + NADP+ + 4-Coumarate
   trans-cinnamate 4-monooxygenase (EC 1.14.14.91): Arabidopsis thaliana CYP73A5 (P92994); Helianthus tuberosus CYP73A1 (Q04468); Sorghum bicolor CPR (C5YJG8)
   inhibitors (-): 1-Hydroxy-2-naphthaldehyde; 1-Hydroxy-2-naphthoate; 1-Methyl-2-naphthoic acid; 1-Naphthalenesulfonic acid; 1-Naphthoic acid; 1-Naphthol-4-sulfonic acid; 2-Acetylnaphthalene; 2-Hydroxy-1-naphthoic acid; 2-Naphthaldehyde; 2-Naphthalenesulfonic acid; 2-Naphthalenethiol; 2-Naphthoic acid; 2-Naphthylamine; 2-Quinolinecarboxylic acid; 3-Hydroxy-2-naphthoic acid; 5-Isoquinolinesulfonic acid; Indole-2-carboxylic acid; Indole-3-acetate; Indole-3-carboxylic acid; Methyl 2-naphthoate; beta-Naphthol
24. NAD+ + cis-3-(3-Carboxyethenyl)-3,5-cyclohexadiene-1,2-diol <-> NADH + H+ + trans-2,3-Dihydroxycinnamate
25. NAD+ + 3-Chloro-cis-1,2-dihydroxycyclohexa-3,5-diene <-> NADH + H+ + 3-Chlorocatechol
26. Fumarate + 2-Methylnaphthalene <-> Naphthyl-2-methyl-succinic acid
27. 2 Electron-transferring flavoprotein + Benzylsuccinyl-CoA <-> 2 Reduced electron-transferring flavoprotein + E-Phenylitaconyl-CoA
28. 2-Oxohept-3-enedioate <-> 2-Hydroxyhepta-2,4-dienedioate
   2-hydroxymuconate tautomerase (EC 5.3.2.6): Bacillus subtilis ywhB (P70994)
29. H2O + Cyclohex-1-ene-1-carboxyl-CoA <-> 2-Hydroxycyclohexane-1-carboxyl-CoA
30. O2 + 2,2',3-Trihydroxybiphenyl <-> 2-Hydroxy-6-oxo-6-(2-hydroxyphenyl)-hexa-2,4-dienoate
31. (1R,2S,4R)-Neo-dihydrocarveol <-> (1R,4R)-Dihydrocarvone
32. NAD+ + cis-4,5-Dihydroxycyclohexa-1(6),2-diene-1,2-dicarboxylate <-> NADH + H+ + 4,5-Dihydroxyphthalate
33. O2 + 3,4-Dihydroxyphenylacetate <-> 2-Hydroxy-5-carboxymethylmuconate semialdehyde
   3,4-dihydroxyphenylacetate 2,3-dioxygenase (EC 1.13.11.15): Brevibacterium fuscum Q45135
34. H2O + O2 + 2,6-Dichlorohydroquinone <-> HCl + 2-Chloromaleylacetate
35. O2 + 2,2',3-Trihydroxydiphenylether <-> 2-Hydroxy-6-oxo-6-(2-hydroxyphenoxy)-hexa-2,4-dienoate
36. NAD+ + 3-Methylbenzyl alcohol <-> NADH + H+ + 3-Methylbenzaldehyde
   aldehyde reductase (EC 1.1.1.21): Candida tenuis
37. Coenzyme A + Naphthyl-2-methyl-succinyl-CoA <-> Succinyl-CoA + 2-Naphthoyl-CoA
38. Naphthyl-2-methyl-succinyl-CoA <-> 2 H+ + Naphthyl-2-methylene-succinyl-CoA
39. Pyruvate + Acetaldehyde <-> 4-Hydroxy-2-oxopentanoate
   4-hydroxy-2-oxovalerate aldolase (EC 4.1.3.39): Burkholderia xenovorans bphI (P51015), TTHB247 (Q53WH9); Burkholderia xenovorans LB400 bphI (P51015), bphJ (Q79AF6); Thermus thermophilus TTHB247 (Q53WH9), TTHB246 (Q53WI0), bphJ (Q79AF6)
   4-hydroxy-2-oxoheptanedioate aldolase (EC 4.1.2.52): Escherichia coli hpcH (Q47098)
   Aldehyde-lyases (EC 4.1.2): Escherichia coli hpcH (Q47098)
   4-hydroxy-4-methyl-2-oxoglutarate aldolase (EC 4.1.3.17): Pseudomonas putida Pput_1361 (A5W059)
   inhibitors (-): 2-Oxobutyrate; 2-Oxopentanoate; 4-Methyl-2-oxopentanoate; Glyoxylate; Oxalate; Pyruvate
   cofactors: Ca2+; Co2+; Coenzyme A; Mg2+; Mn2+; NAD+; NADH; NADP+; Ni2+
40. NAD+ + Coenzyme A + Acetaldehyde <-> NADH + H+ + Acetyl-CoA
   acetaldehyde dehydrogenase (acetylating) (EC 1.2.1.10): Burkholderia xenovorans bphI (P51015), TTHB246 (Q53WI0), bphJ (Q79AF6); Burkholderia xenovorans LB400 bphI (P51015), bphJ (Q79AF6); Clostridium beijerinckii; Thermus thermophilus bphI (P51015), TTHB247 (Q53WH9), TTHB246 (Q53WI0)
   butanal dehydrogenase (EC 1.2.1.57): Clostridium acetobutylicum
41. NAD+ + (2-Naphthyl)methanol <-> NADH + H+ + 2-Naphthaldehyde
42. H+ + NADPH + O2 + (4R)-Dihydrocarvone <-> H2O + NADP+ + (4R,7R)-4-Isopropenyl-7-methyl-2-oxo-oxepanone
   monocyclic monoterpene ketone monooxygenase (EC 1.14.13.105): Rhodococcus erythropolis P82679
   inhibitors (-): ATP
43. NAD+ + alpha-Hydroxy-p-xylene <-> NADH + H+ + p-Tolualdehyde
   aldehyde reductase (EC 1.1.1.21): Candida tenuis
44. NADP+ + cis-1,2-Dihydroxy-4-methylcyclohexa-3,5-diene-1-carboxylate <-> H+ + NADPH + CO2 + 4-Methylcatechol
45. NAD+ + cis-1,2-Dihydroxy-4-methylcyclohexa-3,5-diene-1-carboxylate <-> NADH + H+ + CO2 + 4-Methylcatechol
46. O2 + 2'-Aminobiphenyl-2,3-diol <-> 2-Hydroxy-6-oxo-(2'-aminophenyl)-hexa-2,4-dienoate
47. 2-Carboxy-2,5-dihydro-5-oxofuran-2-acetate <-> CO2 + 2-Oxo-2,3-dihydrofuran-5-acetate
48. 2-Carboxy-2,5-dihydro-5-oxofuran-2-acetate <-> 3-Carboxy-cis,cis-muconate
   3-carboxy-cis,cis-muconate cycloisomerase (EC 5.5.1.2): Pseudomonas putida pcaB (P32427)
   inhibitors (-): Cl-
49. NAD+ + 1,2-Dihydroxy-6-methylcyclohexa-3,5-dienecarboxylate <-> NADH + H+ + CO2 + 2,3-Dihydroxytoluene
50. NAD+ + Cyclohexanol <-> NADH + H+ + Cyclohexanone
   alcohol dehydrogenase (EC 1.1.1.1): Coturnix coturnix japonica ADH1 (P19631); Equus caballus P00327; Homo sapiens ADH1B (P00325), ADH1C (P00326), ADH1A (P07327), ADH4 (P08319); Macaca mulatta ADH1A (P28469); Mesocricetus auratus; Rattus norvegicus Adh5 (P12711); Struthio camelus ADH4 (P80468)
   enzyme (EC ): Pseudomonas putida morB (Q51990)
   carbonyl reductase (NADPH) (EC 1.1.1.184): Mesocricetus auratus
   inhibitors (-): 5alpha-Androstane-17beta-ol-3-one; Androst-4-ene-3,17-dione
51. Pyruvate + Propanal <-> 4-Hydroxy-2-oxohexanoate
   4-hydroxy-2-oxovalerate aldolase (EC 4.1.3.39): Burkholderia xenovorans LB400 bphI (P51015), bphJ (Q79AF6)
   4-hydroxy-2-oxoheptanedioate aldolase (EC 4.1.2.52): Escherichia coli hpcH (Q47098)
   Aldehyde-lyases (EC 4.1.2): Escherichia coli hpcH (Q47098)
   4-hydroxy-2-oxohexanoate aldolase (EC 4.1.3.43): Burkholderia xenovorans bphI (P51015), TTHB247 (Q53WH9); Thermus thermophilus TTHB246 (Q53WI0), bphJ (Q79AF6)
   cofactors: Co2+; Mn2+
52. NAD+ + Coenzyme A + Propanal <-> NADH + H+ + Propanoyl-CoA
   acetaldehyde dehydrogenase (acetylating) (EC 1.2.1.10): Burkholderia xenovorans LB400 bphI (P51015), bphJ (Q79AF6)
   propanal dehydrogenase (CoA-propanoylating) (EC 1.2.1.87): Burkholderia xenovorans bphI (P51015), bphJ (Q79AF6); Thermus thermophilus bphI (P51015), TTHB247 (Q53WH9), TTHB246 (Q53WI0)
   butanal dehydrogenase (EC 1.2.1.57): Clostridium acetobutylicum
53. NAD+ + H2O + Salicylaldehyde <-> NADH + H+ + Salicylate
   aldehyde dehydrogenase (NAD+) (EC 1.2.1.3): Homo sapiens ALDH2 (P05091)
54. NAD+ + cis-1,2-Dihydroxy-1,2-dihydro-8-methylnaphthalene <-> NADH + H+ + 1,2-Dihydroxy-8-methylnaphthalene
55. NADH + H+ + O2 + Methane <-> NAD+ + H2O + Methanol
   methane monooxygenase (soluble) (EC 1.14.13.25): Methylosinus trichosporium mmoB (P27356)
   enzyme (EC ): Methylosinus trichosporium
56. NAD+ + cis-1,2-Dihydro-3-ethylcatechol <-> NADH + H+ + 3-Ethylcatechol
57. NAD+ + cis-2,3-Dihydro-2,3-dihydroxy-4'-chlorobiphenyl <-> NADH + H+ + 2,3-Dihydroxy-4'-chlorobiphenyl
58. NAD+ + cis-2,3-Dihydroxy-2,3-dihydro-p-cumate <-> NADH + H+ + 2,3-Dihydroxy-p-cumate
59. NAD+ + 1-Hydroxymethylnaphthalene <-> NADH + H+ + 1-Naphthaldehyde
60. O2 + 2-Oxoglutarate + 2,4-Dichlorophenoxyacetate <-> H2O + CO2 + Glyoxylate + Succinate + 2,4-Dichlorophenol
61. NAD+ + Toluene-cis-dihydrodiol <-> NADH + H+ + 2,3-Dihydroxytoluene
62. NAD+ + cis-1,2-Dihydronaphthalene-1,2-diol <-> NADH + H+ + Naphthalene-1,2-diol
63. NAD+ + p-Cumic alcohol <-> NADH + H+ + p-Cumic aldehyde
64. H2O + Perillyl-CoA <-> 2-Hydroxy-4-isopropenylcyclohexane-1-carboxyl-CoA
65. NAD+ + (3S,4R)-3,4-Dihydroxycyclohexa-1,5-diene-1,4-dicarboxylate <-> NADH + H+ + CO2 + 3,4-Dihydroxybenzoate
66. NAD+ + 3,4,6-Trichloro-cis-1,2-dihydroxycyclohexa-3,5-diene <-> NADH + H+ + 3,4,6-Trichlorocatechol
67. NAD+ + cis-1,2-Dihydrobenzene-1,2-diol <-> NADH + H+ + Catechol
68. NAD+ + (+)-cis-3,4-Dihydrophenanthrene-3,4-diol <-> NADH + H+ + Phenanthrene-3,4-diol
69. NAD+ + Benzyl alcohol <-> NADH + H+ + Benzaldehyde
   alcohol dehydrogenase (EC 1.1.1.1): Brevibacterium sp.; Coturnix coturnix japonica ADH1 (P19631); Homo sapiens ADH1B (P00325), ADH1C (P00326), ADH1A (P07327), ADH4 (P08319), ADH5 (P11766); Macaca mulatta ADH1A (P28469); Rattus norvegicus Adh1 (P06757), Adh5 (P12711); Sulfolobus solfataricus adh (P39462)
   aryl-alcohol dehydrogenase (EC 1.1.1.90): Lactobacillus plantarum lp_3054 (F9USH4)
   cofactors: Zn2+
70. O2 + 2 4-Chlorophenoxyacetate <-> 2 Glyoxylate + 2 4-Chlorophenol
71. NAD+ + cis-3-(Carboxy-ethyl)-3,5-cyclo-hexadiene-1,2-diol <-> NADH + H+ + 3-(2,3-Dihydroxyphenyl)propanoate
72. CO2 + Acetophenone <-> H+ + Benzoyl acetate
73. O2 + Catechol <-> 2-Hydroxymuconate semialdehyde
   catechol 2,3-dioxygenase (EC 1.13.11.2): Pseudomonas stutzeri cdo (Q8KLV4); Rhodococcus sp.
   biphenyl-2,3-diol 1,2-dioxygenase (EC 1.13.11.39): Burkholderia xenovorans LB400 bphC (P47228)
74. O2 + Catechol <-> cis,cis-Muconate
   catechol 1,2-dioxygenase (EC 1.13.11.1): Candida albicans HQD2 (P86029)
75. 4-Hydroxybenzoate <-> CO2 + Phenol
   4-hydroxybenzoate decarboxylase (EC 4.1.1.61): Chlamydophila pneumoniae CPn_0328 (Q9Z8L0)
76. ATP + Coenzyme A + 4-Hydroxybenzoate <-> Diphosphate + AMP + 4-Hydroxybenzoyl-CoA
   4-hydroxybenzoate---CoA ligase (EC 6.2.1.27): Thauera aromatica
77. H+ + NADPH + O2 + 4-Hydroxybenzoate <-> H2O + NADP+ + 3,4-Dihydroxybenzoate
78. Acceptor + 2-Hydroxy-4-isopropenylcyclohexane-1-carboxyl-CoA <-> Reduced acceptor + 4-Isopropenyl-2-oxy-cyclohexanecarboxyl-CoA
79. H+ + NADPH + O2 + o-Cresol <-> H2O + NADP+ + 2,3-Dihydroxytoluene
80. Succinyl-CoA + Benzylsuccinate <-> Succinate + Benzylsuccinyl-CoA
81. NAD+ + H2O + 3-Hydroxybenzaldehyde <-> NADH + H+ + 3-Hydroxybenzoate
   aldehyde dehydrogenase (NAD+) (EC 1.2.1.3): Homo sapiens ALDH2 (P05091)
82. O2 + Biphenyl-2,3-diol <-> 2-Hydroxy-6-oxo-6-phenylhexa-2,4-dienoate
   biphenyl-2,3-diol 1,2-dioxygenase (EC 1.13.11.39): Burkholderia xenovorans LB400 bphC (P47228)
   3,4-dihydroxy-9,10-secoandrosta-1,3,5(10)-triene-9,17-dione 4,5-dioxygenase (EC 1.13.11.25): Mycobacterium tuberculosis
83. NAD+ + H2O + 4-Sulfobenzaldehyde <-> NADH + H+ + 4-Sulfobenzoate
84. O2 + 2,3-Dihydroxytoluene <-> 2-Hydroxy-6-keto-2,4-heptadienoate
   catechol 2,3-dioxygenase (EC 1.13.11.2): Pseudomonas stutzeri cdo (Q8KLV4); Rhodococcus sp.
   biphenyl-2,3-diol 1,2-dioxygenase (EC 1.13.11.39): Burkholderia xenovorans LB400 bphC (P47228)
   3-carboxyethylcatechol 2,3-dioxygenase (EC 1.13.11.16): Cupriavidus necator
85. H2O + NADP+ + 2-Methylbenzaldehyde <-> H+ + NADPH + o-Toluate
86. O2 + 3-Vinylcatechol <-> 2-Hydroxy-6-oxoocta-2,4,7-trienoate
87. O2 + 1,1-Dichloro-2-(dihydroxy-4'-chlorophenyl)-2-(4'-chlorophenyl)ethylene <-> 6-Oxo-2-hydroxy-7-(4'-chlorophenyl)-3,8,8-trichloroocta-2E,4E,7E-trienoate
88. NAD+ + (S)-1-Phenylethanol <-> NADH + H+ + Acetophenone
   (S)-1-phenylethanol dehydrogenase (EC 1.1.1.311): Aromatoleum aromaticum EbN1 ped (Q5P5I4)
   L-iditol 2-dehydrogenase (EC 1.1.1.14): Ovis aries SORD (P07846)
89. 2 ATP + 2 H2O + Benzoyl-CoA + Reduced acceptor <-> 2 ADP + 2 Phosphate + Acceptor + S-1,5-Cyclohexadiene-1-carboxylate coenzymeA
   benzoyl-CoA reductase (EC 1.3.7.8): Thauera aromatica
90. O2 + trans-2,3-Dihydroxycinnamate <-> 2-Hydroxy-6-ketononatrienedioate
   3-carboxyethylcatechol 2,3-dioxygenase (EC 1.13.11.16): Cupriavidus necator; Escherichia coli
91. Succinyl-CoA + Naphthyl-2-methyl-succinic acid <-> Succinate + Naphthyl-2-oxomethyl-succinyl-CoA
92. H2O + E-Phenylitaconyl-CoA <-> (Hydroxymethylphenyl)succinyl-CoA
93. NAD+ + 2-Hydroxycyclohexane-1-carboxyl-CoA <-> NADH + H+ + 2-Ketocyclohexane-1-carboxyl-CoA
94. H2O + 2-Hydroxy-6-oxo-6-(2-hydroxyphenyl)-hexa-2,4-dienoate <-> 2-Hydroxy-2,4-pentadienoate + Salicylate
95. (1R,4R)-Dihydrocarvone <-> (4R,7R)-4-Isopropenyl-7-methyl-2-oxo-oxepanone
96. NAD+ + H2O + 2-Hydroxy-5-carboxymethylmuconate semialdehyde <-> NADH + H+ + 5-Carboxymethyl-2-hydroxymuconate
   With NAD(+) or NADP(+) as acceptor (EC 1.2.1): Escherichia coli
97. H2O + NADP+ + 2-Hydroxy-5-carboxymethylmuconate semialdehyde <-> H+ + NADPH + 5-Carboxymethyl-2-hydroxymuconate
98. H2O + 2-Hydroxy-6-oxo-6-(2-hydroxyphenoxy)-hexa-2,4-dienoate <-> 2-Hydroxymuconate + Catechol
99. H2O + NADP+ + 3-Methylbenzaldehyde <-> H+ + NADPH + m-Methylbenzoate
100. H2O + Naphthyl-2-methylene-succinyl-CoA <-> Naphthyl-2-hydroxymethyl-succinyl CoA
101. NAD+ + H2O + 2-Naphthaldehyde <-> NADH + H+ + 2-Naphthoic acid
   aldehyde dehydrogenase (NAD+) (EC 1.2.1.3): Homo sapiens ALDH2 (P05091)
102. (4R,7R)-4-Isopropenyl-7-methyl-2-oxo-oxepanone <-> (3R)-6-Hydroxy-3-isopropenyl-heptanoate
103. H2O + NADP+ + p-Tolualdehyde <-> H+ + NADPH + Toluate
104. O2 + 4-Methylcatechol <-> 3-Methyl-cis,cis-hexadienedioate
   catechol 1,2-dioxygenase (EC 1.13.11.1): Candida albicans HQD2 (P86029)
105. O2 + 4-Methylcatechol <-> 2-Hydroxy-5-methyl-cis,cis-muconic semialdehyde
106. H2O + 2-Hydroxy-6-oxo-(2'-aminophenyl)-hexa-2,4-dienoate <-> 2-Hydroxy-2,4-pentadienoate + Anthranilate
107. H2O + 2-Oxo-2,3-dihydrofuran-5-acetate <-> 3-Oxoadipate
108. H+ + NADPH + O2 + Cyclohexanone <-> H2O + NADP+ + 6-Hexanolide
   cyclohexanone monooxygenase (EC 1.14.13.22): Nocardia globerula; Pseudomonas fluorescens
109. O2 + 1,2-Dihydroxy-8-methylnaphthalene <-> 2-Hydroxy-8-methylchromene-2-carboxylate
110. O2 + 3-Ethylcatechol <-> H+ + 2-Hydroxy-6-oxo-octa-2,4-dienoate
111. O2 + 2,3-Dihydroxy-4'-chlorobiphenyl <-> 2-Hydroxy-6-oxo-6-(4'-chlorophenyl)-hexa-2,4-dienoate
112. O2 + 2,3-Dihydroxy-p-cumate <-> 2-Hydroxy-3-carboxy-6-oxo-7-methylocta-2,4-dienoate
113. NAD+ + H2O + 1-Naphthaldehyde <-> NADH + H+ + 1-Naphthoic acid
114. Succinate + 2-Hydroxy-2,4-pentadienoate <-> H2O + 2-Hydroxy-6-oxonona-2,4-diene-1,9-dioate
115. H+ + NADPH + O2 + 2,4-Dichlorophenol <-> H2O + NADP+ + 3,5-Dichlorocatechol
116. O2 + Naphthalene-1,2-diol <-> 2-Hydroxychromene-2-carboxylate
   1,2-dihydroxynaphthalene dioxygenase (EC 1.13.11.56): Sphingobium xenophagum nsaC (P74836)
117. NAD+ + H2O + p-Cumic aldehyde <-> NADH + H+ + p-Cumate
118. O2 + 3,4-Dihydroxybenzoate <-> 3-Carboxy-cis,cis-muconate
119. O2 + Phenanthrene-3,4-diol <-> 2-Hydroxy-2H-benzo[h]chromene-2-carboxylate
120. NAD+ + H2O + Benzaldehyde <-> NADH + H+ + Benzoate
   aldehyde dehydrogenase (NAD+) (EC 1.2.1.3): Equus caballus ALDH2 (P12762); Homo sapiens ALDH2 (P05091), ALDH7A1 (P49419); Rattus norvegicus Aldh1a7 (P13601), Aldh1a1 (P51647)
   aldehyde dehydrogenase [NAD(P)+] (EC 1.2.1.5): Homo sapiens; Mus musculus Aldh1a3 (Q9JHW9); Rattus norvegicus; Saccharomyces cerevisiae
   long-chain-aldehyde dehydrogenase (EC 1.2.1.48): Homo sapiens
   aminobutyraldehyde dehydrogenase (EC 1.2.1.19): Escherichia coli patD (P77674)
   L-aminoadipate-semialdehyde dehydrogenase (EC 1.2.1.31): Ctenopharyngodon idella aldh7a1 (P84463)
   fluoroacetaldehyde dehydrogenase (EC 1.2.1.69): Streptomyces cattleya SCAT_0945 (F8JX40)
   alcohol dehydrogenase (EC 1.1.1.1): Homo sapiens
121. H+ + NADPH + O2 + 4-Chlorophenol <-> H2O + NADP+ + 4-Chlorocatechol
122. O2 + 3-(2,3-Dihydroxyphenyl)propanoate <-> 2-Hydroxy-6-oxonona-2,4-diene-1,9-dioate
   3-carboxyethylcatechol 2,3-dioxygenase (EC 1.13.11.16): Cupriavidus necator; Escherichia coli mhpB (P0ABR9); Rhodococcus sp.
123. ATP + Coenzyme A + Benzoyl acetate <-> Diphosphate + AMP + Benzoyl acetyl-CoA
124. NAD+ + H2O + 2-Hydroxymuconate semialdehyde <-> NADH + H+ + 2-Hydroxymuconate
125. cis,cis-Muconate <-> (S)-5-Oxo-2,5-dihydrofuran-2-acetate
126. H2O + 4-Isopropenyl-2-oxy-cyclohexanecarboxyl-CoA <-> 3-Isopropenylpimelyl-CoA
127. H+ + NADPH + O2 + 3-Hydroxybenzoate <-> H2O + NADP+ + 3,4-Dihydroxybenzoate
128. H2O + 2-Hydroxy-6-oxo-6-phenylhexa-2,4-dienoate <-> Benzoate + 2-Hydroxy-2,4-pentadienoate
   2,6-dioxo-6-phenylhexa-3-enoate hydrolase (EC 3.7.1.8): Burkholderia cepacia bphD (Q2VLB9); Burkholderia xenovorans bphD (P47229); Burkholderia xenovorans LB400 bphD (P47229); Mycobacterium tuberculosis hsaD (P9WNH5)
   inhibitors (-): 2,4-Dihydroxy-6-oxo-6-phenylhexa-2,4-dienoate; 2-Hydroxy-3-chloro-6-oxo-6-phenylhexa-2,4-dienoate; 2-Hydroxy-4-chloro-6-oxo-6-phenylhexa-2,4-dienoate
129. H2O + 2-Hydroxy-6-oxoocta-2,4,7-trienoate <-> Acrylate + 2-Hydroxy-2,4-pentadienoate
130. H2O + 6-Oxo-2-hydroxy-7-(4'-chlorophenyl)-3,8,8-trichloroocta-2E,4E,7E-trienoate <-> 2-(4'-Chlorophenyl)-3,3-dichloropropenoate + 2-Hydroxy-3-chloropenta-2,4-dienoate
131. H2O + S-1,5-Cyclohexadiene-1-carboxylate coenzymeA <-> 6-Hydroxycyclohex-1-enecarbonyl-CoA
132. H2O + 2-Hydroxy-6-ketononatrienedioate <-> Fumarate + 2-Hydroxy-2,4-pentadienoate
133. NAD+ + (Hydroxymethylphenyl)succinyl-CoA <-> NADH + H+ + Benzoylsuccinyl-CoA
134. H2O + 2-Ketocyclohexane-1-carboxyl-CoA <-> 6-Carboxyhexanoyl-CoA
135. Formate + 2-Hydroxy-2,4-pentadienoate <-> H2O + 2-Hydroxymuconate semialdehyde
136. H2O + 2-Hydroxy-2,4-pentadienoate <-> 4-Hydroxy-2-oxopentanoate
   2-oxopent-4-enoate hydratase (EC 4.2.1.80): Burkholderia xenovorans LB400 mhpD (Q13VU0); Escherichia coli mhpD (P77608)
   inhibitors (-): Oxalate; Pyruvate
   cofactors: Mg2+; Mn2+
137. 5-Carboxymethyl-2-hydroxymuconate <-> 5-Carboxy-2-oxohept-3-enedioate
138. 2-Hydroxymuconate <-> (Z)-5-Oxohex-2-enedioate
   2-hydroxymuconate tautomerase (EC 5.3.2.6): Bacillus subtilis ywhB (P70994); Leptothrix cholodnii Lcho_3339 (B1Y2E4); Pseudomonas putida xylH (Q01468)
139. Naphthyl-2-hydroxymethyl-succinyl CoA <-> 2 H+ + Naphthyl-2-oxomethyl-succinyl-CoA
140. (3R)-6-Hydroxy-3-isopropenyl-heptanoate <-> (3R)-3-Isopropenyl-6-oxoheptanoate
141. NAD+ + H2O + 2-Hydroxy-5-methyl-cis,cis-muconic semialdehyde <-> NADH + H+ + 2-Hydroxy-5-methyl-cis,cis-muconate
142. H2O + 2-Hydroxy-5-methyl-cis,cis-muconic semialdehyde <-> Formate + 2-Hydroxy-cis-hex-2,4-dienoate
143. H2O + 6-Hexanolide <-> 6-Hydroxyhexanoate
144. 2-Hydroxy-8-methylchromene-2-carboxylate <-> 2-Hydroxy-3-methylbenzalpyruvate
145. H2O + 2-Hydroxy-6-oxo-6-(4'-chlorophenyl)-hexa-2,4-dienoate <-> 2-Hydroxy-2,4-pentadienoate + 4-Chlorobenzoate
   2,6-dioxo-6-phenylhexa-3-enoate hydrolase (EC 3.7.1.8): Burkholderia cepacia bphD (Q2VLB9)
146. 2-Hydroxy-3-carboxy-6-oxo-7-methylocta-2,4-dienoate <-> CO2 + 2-Hydroxy-6-oxo-7-methylocta-2,4-dienoate
147. 2-Hydroxy-2H-benzo[h]chromene-2-carboxylate <-> cis-4-(1'-Hydroxynaphth-2'-yl)-2-oxobut-3-enoate
148. H+ + NADPH + O2 + Benzoate <-> H2O + NADP+ + 4-Hydroxybenzoate
   benzoate 4-monooxygenase (EC 1.14.14.92): Aspergillus niger bphA (A2QTW5)
149. Benzoate <-> 3-Hydroxybenzoate
150. Coenzyme A + Benzoyl acetyl-CoA <-> Acetyl-CoA + Benzoyl-CoA
151. (S)-5-Oxo-2,5-dihydrofuran-2-acetate <-> 2-Oxo-2,3-dihydrofuran-5-acetate
152. NAD+ + 6-Hydroxycyclohex-1-enecarbonyl-CoA <-> NADH + H+ + 6-Ketoxycyclohex-1-ene-1-carboxyl-CoA
153. Coenzyme A + Benzoylsuccinyl-CoA <-> Succinyl-CoA + Benzoyl-CoA
154. 5-Carboxy-2-oxohept-3-enedioate <-> CO2 + 2-Hydroxyhepta-2,4-dienedioate
155. (Z)-5-Oxohex-2-enedioate <-> CO2 + 2-Hydroxy-2,4-pentadienoate
156. ATP + Coenzyme A + (3R)-3-Isopropenyl-6-oxoheptanoate <-> H2O + Diphosphate + AMP + (3R)-3-Isopropenyl-6-oxoheptanoyl-CoA
157. ATP + Coenzyme A + (3R)-3-Isopropenyl-6-oxoheptanoate <-> ADP + Phosphate + H2O + (3R)-3-Isopropenyl-6-oxoheptanoyl-CoA
158. 2-Hydroxy-5-methyl-cis,cis-muconate <-> 2-Oxo-5-methyl-cis-muconate
159. H2O + 2-Hydroxy-cis-hex-2,4-dienoate <-> 4-Hydroxy-2-oxohexanoate
160. NAD+ + 6-Hydroxyhexanoate <-> NADH + H+ + 6-Oxohexanoate
161. NADP+ + 6-Hydroxyhexanoate <-> H+ + NADPH + 6-Oxohexanoate
162. H2O + 2-Hydroxy-3-methylbenzalpyruvate <-> Pyruvate + 3-Methylsalicylaldehyde
163. H2O + 2-Hydroxy-6-oxo-7-methylocta-2,4-dienoate <-> 2-Hydroxy-2,4-pentadienoate + Isobutanoate
164. H2O + cis-4-(1'-Hydroxynaphth-2'-yl)-2-oxobut-3-enoate <-> Pyruvate + 1-Hydroxy-2-naphthaldehyde
165. 2 H2O + 6-Ketoxycyclohex-1-ene-1-carboxyl-CoA <-> 3-Hydroxypimeloyl-CoA
166. 2-Oxo-5-methyl-cis-muconate <-> CO2 + 2-Hydroxy-cis-hex-2,4-dienoate
167. H2O + NADP+ + 6-Oxohexanoate <-> H+ + NADPH + Adipate
168. NAD+ + H2O + 3-Methylsalicylaldehyde <-> NADH + H+ + 3-Methylsalicylate
169. NAD+ + H2O + 1-Hydroxy-2-naphthaldehyde <-> NADH + H+ + 1-Hydroxy-2-naphthoate
170. ATP + Coenzyme A + Adipate <-> Diphosphate + AMP + Adipyl-CoA